indole-3-acetate biosynthesis VI (bacteria)

Organisms with evidence: Agrobacterium tumefaciens, Azospirillum brasilense, Azospirillum lipoferum, Azotobacter vinelandii, Bradyrhizobium japonicum, Burkholderia pyrrocinia, Enterobacter cloacae, Escherichia coli K4, Pantoea agglomerans, Pseudomonas chlororaphis chlororaphis, Pseudomonas fluorescens, Sinorhizobium meliloti Rm2011, Sulfolobus tokodaii 7
Source: MetaCyc
The source copy stores no step order; order and directions below are inferred from shared metabolites.

Identifier: TRPIAACAT-PWY
Synonyms: indole-3-acetic acid biosynthesis VI
Pathway class: Auxin Biosynthesis
Expected taxonomic range: Thermoprotei; Pseudomonadota
Key reactions: indole-3-pyruvate carboxy-lyase
References: PMID 8900003, 13607457, 2034209, 1639814, 7811697, 7766676, 6862384

Summary:
The metabolism of tryptophan to indole-3-acetate (indole acetic acid, IAA) via indole-3-pyruvate and indole-3-acetaldehyde has been documented in several nonpathogenic plant-associated bacteria, such as Bradyrhizobium japonicum [Kaneshiro83], Rhizobium leguminosarum [BadenochJones82] and Azotobacter vinlandii [GarciaTabares87], as well as the tumorigenic Agrobacterium tumefaciens [PMID 13607457], Pseudomonas savastanoi [Kuo73], and Pantoea agglomerans pv. gypsophilae [Manulis91]. In addition, a recent report described the presence of this pathway in the archaeon Sulfolobus sp. strain 7, a hyperthermophilic organism which is not associated with plants.

Initially it was difficult to prove the existence of this pathway, due to low rate of IAA synthesis, and the fact that indole-3-pyruvate is converted to IAA non-enzymatically. However, work done with the organism Enterobacter cloacae, which produces IAA in a higher rate, enabled the elucidation of the pathway and the identification of its components.

The key enzyme of this pathway is indole-3-pyruvate carboxylase (IPDC), as the two other enzymes which participate in this pathway are usually present in most bacteria, including those that cannot produce IAA. Upon expression of the E. cloacae IPDC enzyme in the heterologous hosts Escherichia coli, Enterobacter aerogenes, Pantoea agglomerans, Pseudomonas putida, Pseudomonas fluorescens, and Agrobacterium tumefaciens, all of these organisms were able to convert L-tryptophan to IAA [PMID 2034209, 7766676]. Furthermore, experiments have shown that IPDC is solely responsible for the regulation of this pathway, and that the first enzyme in the pathway, L-tryptophan aminotransferase, operates very close to equilibrium [PMID 7811697].

There has been a report that in certain organisms ( Burkholderia pyrrocinia, formerly known as Pseudomonas pyrrocinia, and Pseudomonas chlororaphis, formerly known as Pseudomonas aureofaciens) the pathway continues further: IAA is metabolized to indole-3-caboxaldehyde, which is converted by dehydrogenation to indole-3-carboxylate. The later undergoes spontaneous decarboxylation into indole [PMID 6862384].

Reactions in order:
1. L-tryptophan + 2-oxoglutarate <=> (indol-3-yl)pyruvate + L-glutamate (EC 2.6.1.1, 2.6.1.27; TRYPTOPHAN-AMINOTRANSFERASE-RXN)
   enzyme: L-tryptophan transaminase, gene not recorded (protein L-aromatic amino acid transaminase); cofactors: pyridoxal 5'-phosphate
   enzyme: L-tryptophan aminotransferase, gene not recorded; cofactors: pyridoxal 5'-phosphate
   enzyme: L-tryptophan aminotransferase, gene not recorded (protein aromatic amino acid aminotransferase subunit); inhibited by (indol-3-yl)pyruvate (competitive)
   enzyme: L-tryptophan:2-oxoglutarate aminotransferase [Arabidopsis thaliana], encoded by TAA1 (At1g70560); cofactors: pyridoxal 5'-phosphate; located in cytoplasm
   enzyme: L-tryptophan transaminase, gene not recorded
   enzyme: L-tryptophan:2-oxoglutarate aminotransferase [Saccharomyces cerevisiae], encoded by ARO8 (YGL202W); cofactors: pyridoxal 5'-phosphate
2. H+ + (indol-3-yl)pyruvate => CO2 + (indol-3-yl)acetaldehyde (EC 4.1.1.74; 4.1.1.74-RXN)
   enzyme: indole-3-pyruvate carboxy-lyase [Saccharomyces cerevisiae], encoded by PDC5 (YLR134W), PDC6 (YGR087C)
   enzyme: 3-(indol-3-yl)pyruvate carboxy-lyase [Saccharomyces cerevisiae], encoded by ARO10 (YDR380W)
   enzyme: indolepyruvate decarboxylase, gene not recorded (protein indolepyruvate decarboxylase subunit a + indolepyruvate decarboxylase subunit b + indolepyruvate decarboxylase subunit c); cofactors: FMN, biotin, Mo2+
   enzyme: indolepyruvate decarboxylase [Enterobacter cloacae], encoded by ipdC (P23234); cofactors: Mg2+, thiamine diphosphate; inhibited by 3-phenyl-2-oxopropanoate (competitive), 2-oxoglutarate (competitive), pyruvate (competitive)
   enzyme: (indol-3-yl)pyruvate decarboxylase [Saccharomyces cerevisiae], encoded by PDC1 (YLR044C)
   enzyme: indolepyruvate decarboxylase [Pantoea agglomerans], encoded by ipdC (P71323); cofactors: thiamine diphosphate
3. (indol-3-yl)acetaldehyde + oxygen + H2O => H+ + (indol-3-yl)acetate + hydrogen peroxide (EC 1.2.3.7; INDOLE-3-ACETALDEHYDE-OXIDASE-RXN)
   enzyme: (indol-3-yl)acetaldehyde:oxygen oxidoreductase [Arabidopsis thaliana], encoded by AAO3 (At2g27150)
   enzyme: indole-3-acetaldehyde oxidase, gene not recorded (protein indolepyruvate decarboxylase subunit a + indolepyruvate decarboxylase subunit b + indolepyruvate decarboxylase subunit c); cofactors: biotin, FMN, Mo2+
   enzyme: (indol-3-yl)acetaldehyde:oxygen oxidoreductase [Arabidopsis thaliana], encoded by AAO1 (At5g20960); inhibited by potassium cyanide, iodoacetate

Genes (9): TAA1, ARO8, PDC5, PDC6, ARO10, ipdC, PDC1, AAO3, AAO1
